# cell surface hyaluronidase
KEGG ortholog K22144
Symbol: TEME2
EC: 3.2.1.35

[Functional classification]
  KEGG Orthology (KO) > Brite Hierarchies > Protein families: signaling and cellular processes > Glycosaminoglycan binding proteins
  Enzymes > 3. Hydrolases > 3.2  Glycosylases > 3.2.1  Glycosidases, i.e. enzymes that hydrolyse O- and S-glycosyl compounds > 3.2.1.35  hyaluronoglucosaminidase
  Glycosaminoglycan binding proteins > Hyaluronan > Cell surface receptors

[Genes in model organisms]
  Homo sapiens (human): CEMIP2
  Mus musculus (house mouse): Cemip2
  Rattus norvegicus (rat): Cemip2
  Danio rerio (zebrafish): cemip2

[Cross-references]
  GO: 0004415

[References]
  Yamamoto H et al. A mammalian homolog of the zebrafish transmembrane protein 2 (TMEM2) is the long-sought-after cell-surface hyaluronidase. J Biol Chem 292:7304-7313 (2017) PMID:28246172
